LCN10 (Homo sapiens): relations recorded in Comparative Toxicogenomics Database

LCN10 is affected by 2,3,7,8-tetrachlorodibenzodioxine [PMID 20106945, 21632981]; Resveratrol [PMID 23557933]; aflatoxin B1 [PMID 30157460]; benzo[a]pyrene [PMID 27901495]; bisphenol A [PMID 31601247]; leflunomide [PMID 28988120]; valproic acid [PMID 29154799].